Data on one enzyme class from the literature (BRENDA) (part 1 of 9)
Reaction: Hydrolysis of (1->4)-beta-D-glucosidic linkages in cellulose and cellotetraose, releasing cellobiose from the non-reducing ends of the chains

Enzyme: EC 3.2.1.91: cellulose 1,4-beta-cellobiosidase (non-reducing end).
Class: Hydrolases > Glycosylases > Glycosidases, i.e. enzymes that hydrolyse O- and S-glycosyl compounds
Synonyms: 1,4-beta-cellobiohydrolase, 1,4-beta-D-glucan cellobiohydrolase, 1,4-beta-D-glucan cellobiohydrolase I, 1,4-beta-D-glucan-cellobiohydrolase I, 1,4-beta-glucan cellobiohydrolase, 1,4-beta-glucan cellobiosidase, avicelase, avicelase II, beta-1,4-glucan cellobiohydrolase, beta-1,4-glucan cellobiosylhydrolase, beta-1,4-glycanase, Beta-1,4-glycanase CEX, Beta-glucancellobiohydrolase, C1 cellulase, CBH, CBH 1, CBH I, CBH Ib, CBH II, CBH IIb, CBH1, CBH2, Cbh6B, Cbh7B, CbhA, CBHI, CBHII, Cbhl.2, CBM3-GH5, CBP120, CBP95, Cel48C, Cel5A, Cel6A, Cel6B, Cel6C, Cel7A, Cel7B, Cel7D, Cel9B, CelA, CelAB, CelB, CelC7, CelK, cellobiohydrolase, cellobiohydrolase 1, cellobiohydrolase 9A, cellobiohydrolase A, cellobiohydrolase class I, cellobiohydrolase class II, cellobiohydrolase I, cellobiohydrolase I-I, cellobiohydrolase I-II, cellobiohydrolase II, cellobiohydrolase II-I, cellobiohydrolase, exo-, cellobiohydrolases I, cellobiohydrolases II, cellobiosidase, cellobiosidase, 1,4-beta-glucan, Celluclast, Celluclast 1.5, Cellulase, cellulase, C1, CelO, CelY, Cex, cotton lyase, Csac_1078, Ex-1, Ex-4, exo-1, 4-beta-D-glucanase, exo-1,4-beta-D-glucan cellobiohydrolase, exo-1,4-beta-D-glucanase, exo-1,4-beta-glucanase, exo-acting cellulase, exo-beta-1,4-glucan cellobiohydrolase, exo-beta-1,4-glucanase, exo-cellobiohydrolase, exocellobiohydrolase, exocellulase, exocellulase E3, exoglucanase, GH5, Huta_2387, More, OXG-RCBH, PSCase, ThCel7A, THITE_126432, THITE_62596
BRENDA pathways: cellulose degradation
KEGG pathways: Starch and sucrose metabolism
MetaCyc pathways: cellulose degradation II (fungi)
Protein:
- Thermothelomyces heterothallicus, Thermothelomyces thermophilus, Thermothelomyces thermophilus ATCC 42464, Cellulomonas uda, Irpex lacteus, Athelia rolfsii, Fibrobacter succinogenes, Trichoderma reesei, Trichoderma harzianum, Penicillium sp., Trichoderma viride, Thermoclostridium stercorarium, Ruminococcus albus, Talaromyces funiculosus, Ruminococcus flavefaciens, Humicola insolens, Niallia circulans, Aspergillus niger, Thermotoga sp., Thermotoga sp. FjSS3-B.1, Acetivibrio thermocellus, Phanerodontia chrysosporium, Trichoderma reesei QM9414, Trichoderma reesei RUT C30, Saccharophagus degradans, Saccharophagus degradans 2-40T, Trichoderma sp., Chrysosporium lucknowense, Chrysosporium lucknowense UV18-25, Thermobifida fusca, Fomitopsis betulina, Fomitopsis betulina CCBAS585, Chlorophyllum molybdites, Clitocybe nuda, Clitopilus prunulus, Infundibulicybe gibba, Sarcoscypha occidentalis, Irpex lacteus MC-2, Talaromyces purpureogenus, Talaromyces purpureogenus KJS506, Pyricularia oryzae, Fomitopsis pinicola, Fomitopsis pinicola KMJ812, Thermochaetoides thermophila, Neocallimastix patriciarum, Neocallimastix patriciarum J11, Orpinomyces sp., Orpinomyces sp. Y102, Thermothelomyces thermophilus JCP 1-4, Streptomyces coelicolor A(3), Aspergillus ficuum, Rasamsonia emersonii, Talaromyces pinophilus, Trichoderma virens, Trichoderma virens UKM1, Thermotoga petrophila [Fracheboud 1989, Nakamura 1988, Kanda 1988, Sadana 1988, Huang 1988a, Shoemaker 1983, Riske 1986, Sidhu 1986, Funaguma 1986, Odegaard 1984, Alurralde 1984, Creuzet 1983, Nummi 1983, Ohmiya 1982, Faegerstam 1980, Wood 1980, Gum 1976, Berghem 1975, Berghem 1973, Kanda 1989, Gardner 1987, Huang 1987, Huang 1988b, Varrot 1999, Divne 1994]
- further papers [Linder 1996, Kim 1995, Singh 1990, Ruttersmith 1991, Bhat 2001, Boisset 2000, Becker 2000, Lemos 2003, Hui 2002, Munoz 2001, Kipper 2005, Juhasz 2005, Taylor 2006, Tatsumi 2006, Zhang 2006, Gusakov 2007, Rosgaard 2007, Yu 2007, Gundllapalli 2007, Valaskova 2006, Edwards 2008, Toda 2008, Vuong 2009a, Vuong 2009b, Heinzelman 2009a]
- further papers [Lee 2011, Takahashi 2010, Barr 1996, Shin 2010, Brunecky 2012, Wu 2013a, Ghattyvenkatakrishna 2013, Wu 2013b, Wang 2013, Malinowska 2015, Chen 2014, Ganju 1989, de Cassia Pereira 2015, Lee 2018, Hayashida 1988, Tuohy 2002, Guo 2013, Medve 1998, Christensen 2018, Nakabayashi 2019, Wahab 2019, Haq 2018]
- 2 forms: I/II; Talaromyces purpureogenus, Fusarium oxysporum, Talaromyces pinophilus [Kamagata 1986, Mishra 1983, Wood 1988]
- CBH 1, CBH 1a; Trichoderma koningii [Wood 1972]
- CBH I; Phanerodontia chrysosporium, Phanerodontia chrysosporium CBH I [Igarashi 1998]
- CBH I is exo-glucanase, CHB II is endo-glucanase; CBH I, CBH II; Trichoderma reesei [Witte 1990]
- CBH I, CBH II; Trichoderma reesei [Bhikhabhai 1984]
- CBH III; Acetivibrio thermocellus, Acetivibrio thermocellus CBH III [Singh 1993]
- Cel6A; Trichoderma reesei, Trichoderma reesei Cel6A [Zou 1999, Koivula 1998]
- engineered enzymes; Trichoderma reesei [Mattinen 1997]
- gene cbh2; Trichoderma reesei, Trichoderma reesei ZU-02 [Fang 2013]
- gene cloned in Escherichia coli; Cellulomonas fimi [Gilkes 1984]
- gene cloned in Saccharomyces cerevisiae; Cellulomonas fimi [Wong 1988]
- i.e. Acremonium alabamense; Thermothielavioides terrestris [Woon 2016b]
- white rot fungus, strain MC-2, gene cel2, exo-type cellobiohydrolase Ex-1; Irpex lacteus [Toda 2005]
- A0A2T4C4X5; Trichoderma longibrachiatum, Trichoderma longibrachiatum ATCC 18648 [Tegl 2016]
- A0A384E106; Xanthomonas oryzae pv. oryzae, Xanthomonas oryzae pv. oryzae BXO43 [Tayi 2018]
- cbh1 (A0A024RXP8) (i.e. Trichoderma reesei); Trichoderma reesei, Trichoderma reesei ATCC 56765, Trichoderma reesei BCRC 32924, Trichoderma reesei NRRL 11460, Trichoderma reesei RUT C-30 [Tegl 2016]
- cbh1 (P62694); Trichoderma reesei [von Ossowski 2003]
- cbh2 (P07987); Trichoderma reesei [Wohlfahrt 2003, Koivula 2002, Heinzelman 2009a, Fang 2015, Heinzelman 2009b, Hong 2014, Kleman-Leyer 1996, Mertz 2007]
- cbh2 (P07987) (gene cbh2); Trichoderma reesei, Trichoderma reesei QM9414 [Boonvitthya 2013]
- cbh2 (P07987), cbh1 (P62694); Trichoderma reesei [Gao 2010, Medve 1997]
- cbhA (Q59325); Acetivibrio thermocellus [Kataeva 2002, Jindou 2007]
- cbhA (Q59325) (formerly Clostridium thermocellum); Acetivibrio thermocellus [Han 2018a]
- cbhA (Q59325) (gene cbhA); Acetivibrio thermocellus, Acetivibrio thermocellus JW20 [Kataeva 2005, Kataeva 2004]
- cbhB (Q9UVS8); Aspergillus niger, Aspergillus niger ATCC 64973 [Du 2018]
- cbhC (Q5B2E8), cbhB (Q8NK02) (cbhC (Q5B2E8): isdoform Cbh C; cbhB (Q8NK02): isdoform Cbh B); Aspergillus nidulans, Aspergillus nidulans ATCC 38163 [Gavlighi 2013]
- cbhI (Q5S1P9); Penicillium chrysogenum, Penicillium chrysogenum FS010 [Hou 2007]
- CBHI.2 (Q7LHI2) (i.e. Sporotrichum pruinosum, strain ME446, gene cbhl.2); Phanerodontia chrysosporium [Howard 2005a, Howard 2005b]
- CcCel6C (B7X9Z2); Coprinopsis cinerea, Coprinopsis cinerea 5338 [Kurakata 2009]
- cel6A (Q9C1S9); Humicola insolens [Varrot 2002, Varrot 2003, Heinzelman 2009a, Heinzelman 2009b]
- cel7A (A7WNU2); Thermoascus aurantiacus [Xin 2015]
- cel7a (G0RVK1); Trichoderma reesei [Hall 2011]
- cel7a (G0RVK1) (i.e. Hypocrea jecorina); Trichoderma reesei [Momeni 2015]
- celB (P10474); Caldicellulosiruptor saccharolyticus [Tran 2013]
- celB (P10474) (bifunctional endo- and exoglucanase); Caldicellulosiruptor saccharolyticus [Xu 2015]
- celB (P10474) (bifunctional enzyme, shows both endoglucanase and exoglucanase activities, EC 3.2.1.4 and 3.2.1.91, respectively); Caldicellulosiruptor saccharolyticus [Saul 1990]
- celK (A3DCH1); Acetivibrio thermocellus, Acetivibrio thermocellus DSM 1237 [Lan Thanh Bien 2014]
- celY (P50900); Thermoclostridium stercorarium [Bronnenmeier 1991]
- cex (P07986); Cellulomonas fimi [Duncan 2005]
- Csac_1078 (A4XIF7); Caldicellulosiruptor saccharolyticus [Park 2011]
- CTHT_0045200 (G0S9B2); Thermochaetoides thermophila, Thermochaetoides thermophila DSM 1495 [Han 2018b]

References:
[Fracheboud 1989] Fracheboud, D.; Canevascini, G. Isolation, purification, and properties of the exocellulase from Sporotrichum (Chrysosporium) thermophile (1989), Enzyme Microb. Technol., 11, 220-229.
[Nakamura 1988] Nakamura, K.; Kitamura, K. Cellulases of Cellulomonas uda (1988), Methods Enzymol., 160, 211-216.
[Kanda 1988] Kanda, T.; Nisizawa, K. Exocellulase of Irpex lacteus (Polyporus tulipiferae) (1988), Methods Enzymol., 160, 403-408.
[Sadana 1988] Sadana, J.C.; Patil, R.V. 1,4-beta-D-Glucan cellobiohydrolase from Sclerotium rolfsii (1988), Methods Enzymol., 160, 307-314.
[Huang 1988a] Huang, L.; Forsberg, C.W.; Thomas, D.Y. Purification and characterization of a chloride-stimulated cellobiosidase from Bacteroides succinogenes S85 (1988), J. Bacteriol., 170, 2923-2932.
[Shoemaker 1983] Shoemaker, S.; Schweickart, V.; Ladner, M.; Gelfand, M.; Kwok, S.; Myambo, K.; Innis, M. Molecular cloning of exo-cellobiohydrolase I derived from Trichoderma resei strain L27 (1983), Bio/Technology, 1, 691-696.
[Riske 1986] Riske, F.J.; Eveleigh, D.E.; Macmillan, J.D. Purification of cellobiohydrolase I from Trichoderma reesei using monoclonal antibodies in an immunomatrix (1986), J. Ind. Microbiol., 1, 259-264.
[Sidhu 1986] Sidhu, M.S.; Kalra, M.K.; Sandhu, D.K. Purification and characterization of cellulolytic enzymes from Trichoderma harzianum (1986), Folia Microbiol. (Praha), 31, 293-302.
[Kamagata 1986] Kamagata, Y.; Sasaki, H.; Takao, S. Purification and some properties of two cellobiohydrolases from Penicillium purpurogenum (1986), J. Ferment. Technol., 64, 211-217.
[Funaguma 1986] Funaguma, T.; Tsuji, H.; Hara, A. Purification and some properties of cellulose 1,4-beta-cellobiosidase from a strain of Penicillium sp. (1986), J. Ferment. Technol., 64, 77-80.
[Bhikhabhai 1984] Bhikhabhai, R.; Johansson, G.; Pettersson, G. Isolation of cellulolytic enzymes from Trichoderma reesei QM 9414 (1984), J. Appl. Biochem., 6, 336-345.
[Odegaard 1984] Odegaard, B.H.; Anderson, P.C.; Lovrien, R.E. Resolution of the multienzyme cellulase complex of Trichoderma reesei QM9414 (1984), J. Appl. Biochem., 6, 156-183.
[Gilkes 1984] Gilkes, N.R.; Langsford, M.L.; Kilburn, D.G.; Miller, R.C.; Warren, R.A.J. Mode of action and substrate specificities of cellulases from cloned bacterial genes (1984), J. Biol. Chem., 259, 10455-10459.
[Alurralde 1984] Alurralde, J.L.; Ellenrieder, G. Effect of attached carbohydrates on the activity of Trichoderma viride cellulases (1984), Enzyme Microb. Technol., 6, 467-690.
[Creuzet 1983] Creuzet, N.; Berenger, J.F.; Frixon, C. Characterization of exoglucanase and synergistic hydrolysis of cellulose in Clostridium stercorarium (1983), FEMS Microbiol. Lett., 20, 347-350.
[Mishra 1983] Mishra, C.; Vaidya, M.; Rao, M.; Deshpande, V. Purification and properties of two exocellobiohydrolases from a cellulolytic culture of Fusarium lini (1983), Enzyme Microb. Technol., 5, 430-434.
[Wood 1988] Wood, T.M. Cellobiohydrolases of Penicillium pinophilum (1988), Methods Enzymol., 160, 398-403.
[Nummi 1983] Nummi, M.; Niku-Paavola, M.L.; Lappalainen, A.; Enari, T.M.; Raunio, V. Cellobiohydrolase from Trichoderma reesei (1983), Biochem. J., 215, 677-683.
[Ohmiya 1982] Ohmiya, K.; Shimizu, M.; Taya, M.; Shimizu, S. Purification and properties of cellobiosidase from Ruminococcus albus (1982), J. Bacteriol., 150, 407-409.
[Faegerstam 1980] Faegerstam, L.G.; Pettersson, L.G. The 1,4-beta-glucan cellobiohydrolase of Trichoderma reesei QM 9414 (1980), FEBS Lett., 119, 97-100.
[Wood 1980] Wood, T.M.; McCrae, S.I.; MacFarlane, C.C. The isolation, purification and properties of the cellobiohydrolase component of Penicillium funiculosum cellulase (1980), Biochem. J., 189, 51-56.
[Gum 1976] Gum, E.K.; Brown, R.D. Structural characterization of a glycoprotein cellulase, 1,4-beta-D-glucan cellobiohydrolase C from Trichoderma viride (1976), Biochim. Biophys. Acta, 446, 371-386.
[Berghem 1975] Berghem, L.E.R.; Pettersson, L.G.; Axioe-Fredriksson, U.B. The mechanism of enzymatic cellulose degradation (1975), Eur. J. Biochem., 53, 55-62.
[Berghem 1973] Berghem, L.E.R.; Pettersson, L.G. The mechanism of enzymatic cellulose degradation. Purification of a cellulolytic enzyme from Trichoderma viride active on highly ordered cellulose (1973), Eur. J. Biochem., 37, 21-30.
[Wood 1972] Wood, T.M.; McCrae, S.I. The purification and properties of the C 1 component of Trichoderma koningii cellulase (1972), Biochem. J., 128, 1183-1192.
[Kanda 1989] Kanda, T.; Yatomi, H.; Makishima, S.; Amano, Y.; Nisizawa, K. Substrate specificities of exo- and endo-type cellulases in the hydrolysis of beta-(1-3)- and beta-(1-4)-mixed D-glucans (1989), J. Biochem., 105, 127-132.
[Wong 1988] Wong, W.K.R.; Curry, C.; Parekh, R.S.; Parekh, S.R.; Wayman, M.; Davies, R.W.; Kilburn, D.G.; Skipper, N. Wood hydrolysis by Cellulomonas fimi endoglucanase and exoglucanase coexpressed as secreted enzymes in Saccharomyces cerevisiae (1988), Bio/Technology, 6, 713-719.
[Gardner 1987] Gardner, R.M.; Doerner, K.C.; White, B.A. Purification and characterization of an exo-beta-1,4-glucanase from Ruminococcus flavefaciens FD-1 (1987), J. Bacteriol., 169, 4581-4588.
[Huang 1987] Huang, L.; Forsberg, C.W. Isolation of cellodextrinase from Bacteroides succinogenes (1987), Appl. Environ. Microbiol., 53, 1034-1041.
[Huang 1988b] Huang, L.; Forsberg, C.W. Purification and comparison of the periplasmic and extracellular forms of the cellodextrinase from Bacteroides succinogenes (1988), Appl. Environ. Microbiol., 54, 1488-1493.
[Varrot 1999] Varrot, A.; Hastrup, S.; Schulein, M.; Davies, G.J. Crystal structure of the catalytic core domain of the family 6 cellobiohydrolase II, Cel6A, from Humicola insolens, at 1.92 A resolution (1999), Biochem. J., 337, 297-304.
[Mattinen 1997] Mattinen, M.L.; Kontteli, M.; Kerovuo, J.; Linder, M.; Annila, A.; Lindeberg, G.; Reinikainen, T.; Drakenberg, T. Three-dimensional structures of three engineered cellulose-binding domains of cellobiohydrolase I from Trichderma reesei (1997), Protein Sci., 6, 294-303.
[Divne 1994] Divne, C.; Stahlberg, J.; Reinikainen, T.; Ruohonen, L.; Pettersson, G.; Knowles J.K.; Teeri, T.T.; Jones, T.A. The three-dimensional crystal structure of the catalytic core of cellobiohydrolase I from Trichoderma reesei (1994), Science, 265, 524-528.
[Witte 1990] Witte, K.; Heitz, H.J.; Wartenberg, A. Isolation and purification of isoenzymes of cellobiolhydrolase I and II of Trichoderma reesei using LPLC methods (1990), Acta Biotechnol., 10, 41-48.
[Igarashi 1998] Igarashi, K.; Samejima, M.; Eriksson, K.E.L. Cellobiose dehydrogenase enhances Phanerochaete chrysosporium cellobiohydrolase I activity by relieving product inhibition (1998), Eur. J. Biochem., 253, 101-106.
[Linder 1996] Linder, M.; Teeri, T.T. The cellulose-binding domain of the major cellobiohydrolase of Trichoderma reesei exhibits true reversibility and a high exchange rate on crystalline cellulose (1996), Proc. Natl. Acad. Sci. USA, 93, 12251-12255.
[Singh 1993] Singh, R.N.; Akimenko, V.K. Isolation of a cellobiohydrolase of Clostridium thermocellum capable of degrading natural crystalline substrates (1993), Biochem. Biophys. Res. Commun., 192, 1123-1130.
[Zou 1999] Zou, J.Y.; Kleywegt, G.J.; Stahlberg, J.; Driguez, H.; Nerinckx, W.; Claeyssens, M.; Koivula, A.; Teeri, T.T.; Jones, T.A. Crystallographic evidence for substrate ring distortion and protein conformational changes during catalysis in cellobiohydrolase Cel6A from Trichoderma reesei (1999), Structure, 7, 1035-1045.
[Koivula 1998] Koivula, A.; Kinnari, T.; Harjunpaeae, V.; Ruohonen, L.; Teleman, A.; Drakenberg, T.; Rouvinen, J.; Jones, T.A.; Teeri, T.T. Tryptophan 272: an essential determinant of crystalline cellulose degradation by Trichoderma reesei cellobiohydrolase Cel6A (1998), FEBS Lett., 429, 341-346.
[Bronnenmeier 1991] Bronnenmeier, K.; Rucknagel, K.P.; Staudenbauer, W.L. Purification and properties of a novel type of exo-1,4-beta-glucanase (avicelase II) from the cellulolytic thermophile Clostridium stercorarium (1991), Eur. J. Biochem., 200, 379-385.
[Kim 1995] Kim, C.H.; Kim, D.S. Purification and specificity of a specific endo-beta-1,4-D-glucanase (avicelase II) resemling exo-cellobiohydrolase from Bacillus circulans (1995), Enzyme Microb. Technol., 17, 248-254.
[Singh 1990] Singh, A.; Agrawal, A.K.; Abidi, A.B.; Darmwal, N.S. Properties of exoglucanase from Aspergillus niger (1990), J. Gen. Appl. Microbiol., 36, 245-253.
[Ruttersmith 1991] Ruttersmith, L.D.; Daniel, R.M. Thermostable cellobiohydrolase from the thermophilic eubacterium Thermotoga sp. strain FjSS3-B.1. Purification and properties (1991), Biochem. J., 277, 887-890.
[Varrot 2002] Varrot, A.; Frandsen, T.P.; Driguez, H.; Davies, G.J. Structure of the Humicola insolens cellobiohydrolase Cel6A D416A mutant in complex with a non-hydrolysable substrate analogue, methyl cellobiosyl-4-thio-beta-cellobioside, at 1.9.ANG (2002), Acta Crystallogr. Sect. D, D58, 2201-2204.
[Bhat 2001] Bhat, S.; Owen, E.; Bhat, M.K. Isolation and characterisation of a major cellobiohydrolase (S8) and a major endoglucanase (S11) subunit from the cellulosome of Clostridium thermocellum (2001), Anaerobe, 7, 171-179.
[Boisset 2000] Boisset, C.; Fraschini, C.; Schulein, M.; Henrissat, B.; Chanzy, H. Imaging the enzymatic digestion of bacterial cellulose ribbons reveals the endo character of the cellobiohydrolase Cel6A from Humicola insolens and its mode of synergy with cellobiohydrolase Cel7A (2000), Appl. Environ. Microbiol., 66, 1444-1452.
[Kataeva 2002] Kataeva, I.A.; Seidel, R.D., 3rd; Shah, A.; West, L.T.; Li, X.L.; Ljungdahl, L.G. The fibronectin type 3-like repeat from the Clostridium thermocellum cellobiohydrolase CbhA promotes hydrolysis of cellulose by modifying its surface (2002), Appl. Environ. Microbiol., 68, 4292-4300.
[Becker 2000] Becker, D.; Johnson, K.S.; Koivula, A.; Schulein, M.; Sinnott, M.L. Hydrolyses of alpha- and beta-cellobiosyl fluorides by Cel6A (cellobiohydrolase II) of Trichoderma reesei and Humicola insolens (2000), Biochem. J., 345, 315-319.
[Wohlfahrt 2003] Wohlfahrt, G.; Pellikka, T.; Boer, H.; Teeri, T.T.; Koivula, A. Probing pH-dependent functional elements in proteins: modification of carboxylic acid pairs in Trichoderma reesei cellobiohydrolase Cel6A (2003), Biochemistry, 42, 10095-10103.
[Lemos 2003] Lemos, M.A.; Teixeira, J.A.; Domingues, M.R.M.; Mota, M.; Gama, F.M. The enhancement of the cellulolytic activity of cellobiohydrolase I and endoglucanase by the addition of cellulose binding domains derived from Trichoderma reesei (2003), Enzyme Microb. Technol., 32, 35-40.
[Hui 2002] Hui, J.P.; White, T.C.; Thibault, P. Identification of glycan structure and glycosylation sites in cellobiohydrolase II and endoglucanases I and II from Trichoderma reesei (2002), Glycobiology, 12, 837-849.
[Koivula 2002] Koivula, A.; Ruohonen, L.; Wohlfahrt, G.; Reinikainen, T.; Teeri, T.T.; Piens, K.; Claeyssens, M.; Weber, M.; Vasella, A.; Becker, D.; Sinnott, M.L.; Zou, J.Y.; Kleywegt, G.J.; Szardenings, M.; Stahlberg, J.; Jones, T.A. The active site of cellobiohydrolase Cel6A from Trichoderma reesei: the roles of aspartic acids D221 and D175 (2002), J. Am. Chem. Soc., 124, 10015-10024.
[Munoz 2001] Munoz, I.G.; Ubhayasekera, W.; Henriksson, H.; Szabo, I.; Pettersson, G.; Johansson, G.; Mowbray, S.L.; Stahlberg, J. Family 7 cellobiohydrolases from Phanerochaete chrysosporium: crystal structure of the catalytic module of Cel7D (CBH58) at 1.32 A resolution and homology models of the isozymes (2001), J. Mol. Biol., 314, 1097-1111.
[von Ossowski 2003] von Ossowski, I.; Stahlberg, J.; Koivula, A.; Piens, K.; Becker, D.; Boer, H.; Harle, R.; Harris, M.; Divne, C.; Mahdi, S.; Zhao, Y.; Driguez, H.; Claeyssens, M.; Sinnott, M.L.; Teeri, T.T. Engineering the exo-loop of Trichoderma reesei cellobiohydrolase, Cel7A. A comparison with Phanerochaete chrysosporium Cel7D (2003), J. Mol. Biol., 333, 817-829.
[Varrot 2003] Varrot, A.; Frandsen, T.P.; von Ossowski, I.; Boyer, V.; Cottaz, S.; Driguez, H.; Schulein, M.; Davies, G.J. Structural basis for ligand binding and processivity in cellobiohydrolase Cel6A from Humicola insolens (2003), Structure, 11, 855-864.
[Howard 2005a] Howard, R.L. Cloning and expression of Phanerochaete chrysosporium cellobiohydrolase (cbhl.2) (2005), Afr. J. Biotechnol., 4, 1180-1184.
[Howard 2005b] Howard, R.L. Refolding and characterization of a heterologous expressed Phanerochaete chrysosporium cellobiohydrolase (CBHl.2) (2005), Afr. J. Biotechnol., 4, 1185-1188.
[Duncan 2005] Duncan, G.; Tarling, C.A.; Bingle, W.H.; Nomellini, J.F.; Yamage, M.; Dorocicz, I.R.; Withers, S.G.; Smit, J. Evaluation of a new system for developing particulate enzymes based on the surface (S)-layer protein (RsaA) of Caulobacter crescentus: fusion with the beta-1,4-glycanase (Cex) from the cellulolytic bacterium Cellulomonas fimi yields a robust, catalytically active product (2005), Appl. Biochem. Biotechnol., 127, 95-110.
[Kipper 2005] Kipper, K.; Vaeljamaee, P.; Johansson, G. Processive action of cellobiohydrolase Cel7A from Trichoderma reesei is revealed as burst kinetics on fluorescent polymeric model substrates (2005), Biochem. J., 385, 527-535.
[Kataeva 2005] Kataeva, I.A.; Brewer, J.M.; Uversky, V.N.; Ljungdahl, L.G. Domain coupling in a multimodular cellobiohydrolase CbhA from Clostridium thermocellum (2005), FEBS Lett., 579, 4367-4373.
[Toda 2005] Toda, H.; Takada, S.; Amano, Y.; Kanda, T.; Okazaki, M.; Shimosaka, M. Expression of a cellobiohydrolase cDNA from the white rot fungus Irpex lacteus in Aspergillus oryzae (2005), J. Appl. Glycosci., 52, 23-26.
[Juhasz 2005] Juhasz, T.; Szengyel, Z.; Reczey, K.; Siika-Aho, M.; Viikari, L. Characterization of cellulases and hemicellulases produced by Trichoderma reesei on various carbon sources (2005), Process Biochem., 40, 3519-3525.
[Kataeva 2004] Kataeva, I.A.; Uversky, V.N.; Brewer, J.M.; Schubot, F.; Rose, J.P.; Wang, B.C.; Ljungdahl, L.G. Interactions between immunoglobulin-like and catalytic modules in Clostridium thermocellum cellulosomal cellobiohydrolase CbhA (2004), Protein Eng. Des. Sel., 17, 759-769.
[Taylor 2006] Taylor, L.E.; Henrissat, B.; Coutinho, P.M.; Ekborg, N.A.; Hutcheson, S.W.; Weiner, R.M. Complete cellulase system in the marine bacterium Saccharophagus degradans strain 2-40T (2006), J. Bacteriol., 188, 3849-3861.
[Hou 2007] Hou, Y.; Wang, T.; Long, H.; Zhu, H. Cloning, sequencing and expression analysis of the first cellulase gene encoding cellobiohydrolase 1 from a cold-adaptive Penicillium chrysogenum FS010 (2007), Acta Biochim. Biophys. Sin., 39, 101-107.
[Jindou 2007] Jindou, S.; Petkun, S.; Shimon, L.; Bayer, E.A.; Lamed, R.; Frolow, F. Crystallization and preliminary diffraction studies of CBM3b of cellobiohydrolase 9A from Clostridium thermocellum (2007), Acta Crystallogr. Sect. F, F63, 1044-1047.
[Tatsumi 2006] Tatsumi, H.; Katano, H.; Ikeda, T. Kinetic analysis of enzymatic hydrolysis of crystalline cellulose by cellobiohydrolase using an amperometric biosensor (2006), Anal. Biochem., 357, 257-261.
[Zhang 2006] Zhang, Y.H.; Lynd, L.R. A functionally based model for hydrolysis of cellulose by fungal cellulase (2006), Biotechnol. Bioeng., 94, 888-898.
[Gusakov 2007] Gusakov, A.V.; Salanovich, T.N.; Antonov, A.I.; Ustinov, B.B.; Okunev, O.N.; Burlingame, R.; Emalfarb, M.; Baez, M.; Sinitsyn, A.P. Design of highly efficient cellulase mixtures for enzymatic hydrolysis of cellulose (2007), Biotechnol. Bioeng., 97, 1028-1038.
[Rosgaard 2007] Rosgaard, L.; Pedersen, S.; Langston, J.; Akerhielm, D.; Cherry, J.R.; Meyer, A.S. Evaluation of minimal Trichoderma reesei cellulase mixtures on differently pretreated Barley straw substrates (2007), Biotechnol. Prog., 23, 1270-1276.
[Yu 2007] Yu, L.; Gray, B.N.; Rutzke, C.J.; Walker, L.P.; Wilson, D.B.; Hanson, M.R. Expression of thermostable microbial cellulases in the chloroplasts of nicotine-free tobacco (2007), J. Biotechnol., 131, 362-369.
[Gundllapalli 2007] Gundllapalli, S.B.; Pretorius, I.S.; Cordero Otero, R.R. Effect of the cellulose-binding domain on the catalytic activity of a beta-glucosidase from Saccharomycopsis fibuligera (2007), J. Ind. Microbiol. Biotechnol., 34, 413-421.
[Valaskova 2006] Valaskova, V.; Baldrian, P. Degradation of cellulose and hemicelluloses by the brown rot fungus Piptoporus betulinus - production of extracellular enzymes and characterization of the major cellulases (2006), Microbiology, 152, 3613-3622.
[Kurakata 2009] Kurakata, Y.; Tonozuka, T.; Liu, Y.; Kaneko, S.; Nishikawa, A.; Fukuda, K.; Yoshida, M. Heterologous expression, crystallization and preliminary X-ray characterization of CcCel6C, a glycoside hydrolase family 6 enzyme from the basidiomycete Coprinopsis cinerea (2009), Acta Crystallogr. Sect. F, 65, 140-143.
[Edwards 2008] Edwards, I.P.; Upchurch, R.A.; Zak, D.R. Isolation of fungal cellobiohydrolase I genes from sporocarps and forest soils by PCR (2008), Appl. Environ. Microbiol., 74, 3481-3489.
[Toda 2008] Toda, H.; Nagahata, N.; Amano, Y.; Nozaki, K.; Kanda, T.; Okazaki, M.; Shimosaka, M. Gene cloning of cellobiohydrolase II from the white rot fungus Irpex lacteus MC-2 and its expression in Pichia pastoris (2008), Biosci. Biotechnol. Biochem., 72, 3142-3147.
[Vuong 2009a] Vuong, T.V.; Wilson, D.B. Processivity, synergism, and substrate specificity of Thermobifida fusca Cel6B (2009), Appl. Environ. Microbiol., 75, 6655-6661.
[Gao 2010] Gao, D.; Chundawat, S.P.; Krishnan, C.; Balan, V.; Dale, B.E. Mixture optimization of six core glycosyl hydrolases for maximizing saccharification of ammonia fiber expansion (AFEX) pretreated corn stover (2010), Biores. Technol., 101, 2770-2781.
[Vuong 2009b] Vuong, T.V.; Wilson, D.B. The absence of an identifiable single catalytic base residue in Thermobifida fusca exocellulase Cel6B (2009), FEBS J., 276, 3837-3845.
[Heinzelman 2009a] Heinzelman, P.; Snow, C.D.; Smith, M.A.; Yu, X.; Kannan, A.; Boulware, K.; Villalobos, A.; Govindarajan, S.; Minshull, J.; Arnold, F.H. SCHEMA recombination of a fungal cellulase uncovers a single mutation that contributes markedly to stability (2009), J. Biol. Chem., 284, 26229-26233.
[Lee 2011] Lee, K.M.; Joo, A.R.; Jeya, M.; Lee, K.M.; Moon, H.J.; Lee, J.K. Production and characterization of cellobiohydrolase from a novel strain of Penicillium purpurogenum KJS506 (2011), Appl. Biochem. Biotechnol., 163, 25-39.
[Takahashi 2010] Takahashi, M.; Takahashi, H.; Nakano, Y.; Konishi, T.; Terauchi, R.; Takeda, T. Characterization of a cellobiohydrolase (MoCel6A) produced by Magnaporthe oryzae (2010), Appl. Environ. Microbiol., 76, 6583-6590.
[Barr 1996] Barr, B.K.; Hsieh, Y.L.; Ganem, B.; Wilson, D.B Identification of two functionally different classes of exocellulases (1996), Biochemistry, 35, 586-592.
[Park 2011] Park, J.I.; Kent, M.S.; Datta, S.; Holmes, B.M.; Huang, Z.; Simmons, B.A.; Sale, K.L.; Sapra, R. Enzymatic hydrolysis of cellulose by the cellobiohydrolase domain of CelB from the hyperthermophilic bacterium Caldicellulosiruptor saccharolyticus (2011), Biores. Technol., 102, 5988-5994.
[Shin 2010] Shin, K.; Kim, Y.H.; Jeya, M.; Lee, J.K.; Kim, Y.S. Purification and characterization of a thermostable cellobiohydrolase from Fomitopsis pinicola (2010), J. Microbiol. Biotechnol., 20, 1681-1688.
[Brunecky 2012] Brunecky, R.; Alahuhta, M.; Bomble, Y.J.; Xu, Q.; Baker, J.O.; Ding, S.Y.; Himmel, M.E.; Lunin, V.V. Structure and function of the Clostridium thermocellum cellobiohydrolase A X1-module repeat: enhancement through stabilization of the CbhA complex (2012), Acta Crystallogr. Sect. D, 68, 292-299.
[Wu 2013a] Wu, I.; Heel, T.; Arnold, F.H. Role of cysteine residues in thermal inactivation of fungal Cel6A cellobiohydrolases (2013), Biochim. Biophys. Acta, 1834, 1539-1544.
[Ghattyvenkatakrishna 2013] Ghattyvenkatakrishna, P.K.; Alekozai, E.M.; Beckham, G.T.; Schulz, R.; Crowley, M.F.; Uberbacher, E.C.; Cheng, X. Initial recognition of a cellodextrin chain in the cellulose-binding tunnel may affect cellobiohydrolase directional specificity (2013), Biophys. J., 104, 904-912.
[Fang 2013] Fang, H.; Xia, L. High activity cellulase production by recombinant Trichoderma reesei ZU-02 with the enhanced cellobiohydrolase production (2013), Biores. Technol., 144, 693-697.
[Wu 2013b] Wu, I.; Arnold, F.H. Engineered thermostable fungal Cel6A and Cel7A cellobiohydrolases hydrolyze cellulose efficiently at elevated temperatures (2013), Biotechnol. Bioeng., 110, 1874-1883.
[Boonvitthya 2013] Boonvitthya, N.; Bozonnet, S.; Burapatana, V.; ODonohue, M.J.; Chulalaksananukul, W. Comparison of the heterologous expression of Trichoderma reesei endoglucanase II and cellobiohydrolase II in the yeasts Pichia pastoris and Yarrowia lipolytica (2013), Mol. Biotechnol., 54, 158-169.
[Wang 2013] Wang, H.C.; Chen, Y.C.; Huang, C.T.; Hseu, R.S. Cloning and characterization of a thermostable and pH-stable cellobiohydrolase from Neocallimastix patriciarum J11 (2013), Protein Expr. Purif., 90, 153-159.
[Saul 1990] Saul, D.J.; Williams, L.C.; Grayling, R.A.; Chamley, L.W.; Love, D.R.; Bergquist, P.L. celB, a gene coding for a bifunctional cellulase from the extreme thermophile "Caldocellum saccharolyticum" (1990), Appl. Environ. Microbiol., 56, 3117-3124.
[Malinowska 2015] Malinowska, K.H.; Rind, T.; Verdorfer, T.; Gaub, H.E.; Nash, M.A. Quantifying synergy, thermostability, and targeting of cellulolytic enzymes and cellulosomes with polymerization-based amplification (2015), Anal. Chem., 87, 7133-7140.
[Fang 2015] Fang, H.; Xia, L. Heterologous expression and production of Trichoderma reesei cellobiohydrolase II in Pichia pastoris and the application in the enzymatic hydrolysis of corn stover and rice straw (2015), Biomass Bioenergy, 78, 99-109.
[Xu 2015] Xu, H.; Han, D.; Xu, Z. Expression of heterologous cellulases in Thermotoga sp. strain RQ2 (2015), Biomed Res. Int., 2015, 304523.
[Chen 2014] Chen, Y.C.; Chen, W.T.; Liu, J.C.; Tsai, L.C.; Cheng, H.L. A highly active beta-glucanase from a new strain of rumen fungus Orpinomyces sp. Y102 exhibits cellobiohydrolase and cellotriohydrolase activities (2014), Biores. Technol., 170, 513-521.
[Lan Thanh Bien 2014] Lan Thanh Bien, T.; Tsuji, S.; Tanaka, K.; Takenaka, S.; Yoshida, K. Secretion of heterologous thermostable cellulases in Bacillus subtilis (2014), J. Gen. Appl. Microbiol., 60, 175-182.
[Heinzelman 2009b] Heinzelman, P.; Snow, C.D.; Wu, I.; Nguyen, C.; Villalobos, A.; Govindarajan, S.; Minshull, J.; Arnold, F.H. A family of thermostable fungal cellulases created by structure-guided recombination (2009), Proc. Natl. Acad. Sci. USA, 106, 5610-5615.
[Hong 2014] Hong, J.; Yang, H.; Zhang, K.; Liu, C.; Zou, S.; Zhang, M. Development of a cellulolytic Saccharomyces cerevisiae strain with enhanced cellobiohydrolase activity (2014), World J. Microbiol. Biotechnol., 30, 2985-2993.
[Ganju 1989] Ganju, R.K.; Murthy, S.K.; Vithayathil, P.J. Purification and characterization of two cellobiohydrolases from Chaetomium thermophile var. coprophile (1989), Biochim. Biophys. Acta, 993, 266-274 .
[de Cassia Pereira 2015] de Cassia Pereira, J.; Paganini Marques, N.; Rodrigues, A.; Brito de Oliveira, T.; Boscolo, M.; da Silva, R.; Gomes, E.; Bocchini Martins, D.A. Thermophilic fungi as new sources for production of cellulases and xylanases with potential use in sugarcane bagasse saccharification (2015), J. Appl. Microbiol., 118, 928-939 .
[Lee 2018] Lee, C.R.; Chi, W.J.; Lim, J.H.; Dhakshnamoorthy, V.; Hong, S.K. Expression and characterization of the processive exo-beta-1,4-cellobiohydrolase SCO6546 from Streptomyces coelicolor A(3) (2018), J. Basic Microbiol., 58, 310-321 .
[Medve 1997] Medve, J. Isotherms for adsorption of cellobiohydrolase 1 and II from trichoderma reesei on microcrystalline cellulose (1997), Appl. Biochem. Biotechnol., 66, 39-56 .
[Hayashida 1988] Hayashida, S.; Mo, K.; Hosoda, A. Production and characteristics of avicel-digesting and non-avicel-digesting cellobiohydrolases from Aspergillus ficum (1988), Appl. Environ. Microbiol., 54, 1523-1529 .
[Kleman-Leyer 1996] Kleman-Leyer, K.; Siika-Aho, M.; Teeri, T.; Kent Kirk, T. The cellulases endoglucanase I and cellobiohydrolase II of Trichoderma reesei act synergistically to solubilize native cotton cellulose but not to decrease its molecular size (1996), Appl. Environ. Microbiol., 62, 2883-2887 .
[Tuohy 2002] Tuohy, M.G.; Walsh, D.J.; Murray, P.G.; Claeyssens, M.; Cuffe, M.M.; Savage, A.V.; Coughlan, M.P. Kinetic parameters and mode of action of the cellobiohydrolases produced by Talaromyces emersonii (2002), Biochim. Biophys. Acta, 1596, 366-380 .
[Guo 2013] Guo, J.; Catchmark, J.M. Binding specificity and thermodynamics of cellulose-binding modules from Trichoderma reesei Cel7A and Cel6A (2013), Biomacromolecules, 14, 1268-1277 .
[Mertz 2007] Mertz, B.; Hill, A.D.; Mulakala, C.; Reilly, P.J. Automated docking to explore subsite binding by glycoside hydrolase family 6 cellobiohydrolases and endoglucanases (2007), Biopolymers, 87, 249-260 .
[Medve 1998] Medve, J.; Karlsson, J.; Lee, D.; Tjerneld, F. Hydrolysis of microcrystalline cellulose by cellobiohydrolase I and endoglucanase II from Trichoderma reesei Adsorption, sugar production pattern, and synergism of the enzymes (1998), Biotechnol. Bioeng., 59, 621-634 .
[Gavlighi 2013] Gavlighi, H.A.; Meyer, A.S.; Mikkelsen, J.D. Enhanced enzymatic cellulose degradation by cellobiohydrolases via product removal (2013), Biotechnol. Lett., 35, 205-212 .
[Hall 2011] Hall, M.; Rubin, J.; Behrens, S.; Bommarius, A. The cellulose-binding domain of cellobiohydrolase Cel7A from Trichoderma reesei is also a thermostabilizing domain (2011), J. Biotechnol., 155, 370-376 .
[Tran 2013] Tran, C.; Nosworthy, N.; Kondyurin, A.; McKenzie, D.; Bilek, M. CelB and beta-glucosidase immobilization for carboxymethyl cellulose hydrolysis (2013), RSC Adv., 3, 23604-23611 .
[Han 2018a] Han, F.; Liu, Y.; E, J.; Guan, S.; Han, W.; Shan, Y.; Wang, S.; Zhang, H. Effects of Tyr555 and Trp678 on the processivity of cellobiohydrolase A from Ruminiclostridium thermocellum A simulation study (2018), Biopolymers, 109, e23238 .
[Du 2018] Du, J.; Zhang, X.; Li, X.; Zhao, J.; Liu, G.; Gao, B.; Qu, Y. The cellulose binding region in Trichoderma reesei cellobiohydrolase I has a higher capacity in improving crystalline cellulose degradation than that of Penicillium oxalicum (2018), Biores. Technol., 266, 19-25 .
[Christensen 2018] Christensen, S.J.; Kari, J.; Badino, S.F.; Borch, K.; Westh, P. Rate-limiting step and substrate accessibility of cellobiohydrolase Cel6A from Trichoderma reesei (2018), FEBS J., 285, 4482-4493 .
[Han 2018b] Han, C.; Li, W.; Hua, C.; Sun, F.; Bi, P.; Wang, Q. Enhancement of catalytic activity and thermostability of a thermostable cellobiohydrolase from Chaetomium thermophilum by site-directed mutagenesis (2018), Int. J. Biol. Macromol., 116, 691-697 .
[Tayi 2018] Tayi, L.; Kumar, S.; Nathawat, R.; Haque, A.S.; Maku, R.V.; Patel, H.K.; Sankaranarayanan, R.; Sonti, R.V. A mutation in an exoglucanase of Xanthomonas oryzae pv. oryzae, which confers an endo mode of activity, affects bacterial virulence, but not the induction of immune responses, in rice (2018), Mol. Plant Pathol., 19, 1364-1376 .
[Nakabayashi 2019] Nakabayashi, M.; Kamachi, S.; Malle, D.; Yanamoto, T.; Kishishita, S.; Fujii, T.; Inoue, H.; Ishikawa, K. Construction of thermostable cellobiohydrolase I from the fungus Talaromyces cellulolyticus by protein engineering (2019), Protein Eng. Des. Sel., 32, 33-40 .
[Wahab 2019] Wahab, A.F.F.A.; Abdul Karim, N.A.; Ling, J.G.; Hasan, N.S.; Yong, H.Y.; Bharudin, I.; Kamaruddin, S.; Abu Bakar, F.D.; Murad, A.M.A. Functional characterisation of cellobiohydrolase I (Cbh1) from Trichoderma virens UKM1 expressed in Aspergillus niger (2019), Protein Expr. Purif., 154, 52-61 .
[Haq 2018] Haq, I.U.; Tahir, S.F.; Aftab, M.N.; Akram, F.; Asad-Ur-Rehman, F.; Nawaz, A.; Mukhtar, H. Purification and characterization of a thermostable cellobiohydrolase from Thermotoga petrophila (2018), Protein Pept. Lett., 25, 1003-1014 .
[Tegl 2016] Tegl, G.; Oehlknecht, C.; Vielnascher, R.; Rollett, A.; Hofinger-Horvath, A.; Kosma, P.; Guebitz, G. Cellobiohydrolases produce different oligosaccharides from chitosan (2016), Biomacromolecules, 17, 2284-2292 .
[Woon 2016b] Woon, J.; Mackeen, M.; Sudin, A.; Mahadi, N.; Illias, R.; Murad, A.; Bakar, F. Production of an oligosaccharide-specific cellobiohydrolase from the thermophilic fungus Thielavia terrestris (2016), Biotechnol. Lett., 38, 825-832 .
[Xin 2015] Xin, D.; Ge, X.; Sun, Z.; Viikari, L.; Zhang, J. Competitive inhibition of cellobiohydrolase I by manno-oligosaccharides (2015), Enzyme Microb. Technol., 68, 62-68 .
[Momeni 2015] Momeni, M.; Ubhayasekera, W.; Sandgren, M.; Stahlberg, J.; Hansson, H. Structural insights into the inhibition of cellobiohydrolase Cel7A by xylo-oligosaccharides (2015), FEBS J., 282, 2167-2177 .